Regulator: terbutaline
Type: chemical
Organism: Homo sapiens
Identifier: CHEBI:9449

Targets:
- terbutaline (chemical) up-regulates the activity of ADRB1 by chemical activation. PMID 20590599
- terbutaline (chemical) up-regulates the activity of ADRB2 by chemical activation. PMID 20590599
- terbutaline (chemical) up-regulates the activity of ADRB3 by chemical activation. PMID 20590599